Candidate Mus musculus genes, from OCR of the figure and alias matching: Ccl22, Ccl17, Cd1, Stat6, Il4ra, Il31, Il31ra

Caption: IL-4 augments IL-31/IL-31 RA interaction leading to enhanced Ccl 17 and Ccl 22 production in BMDCs. IL-4 induces upregulation of IL-31RA expression at the mRNA levels ① and the protein levels ②. IL-31RA expression initially upregulated by IL-4 stimulation can lead upregulation of Ccl 17 and Ccl 22 production at the mRNA levels ③ and the protein levels ④, whereas IL-31 stimulation alone without IL-31RA upregulation did not upregulate Ccl 17 and Ccl 22 production ⑤. Impairment of STAT6 signaling pathway activation by Glyteer ⑥ inhibits upregulation of IL-31RA expression and Ccl 17 and Ccl 22 production induced by IL-4 in BMDCs.
Paper: IL-4 Augments IL-31/IL-31 Receptor Alpha Interaction Leading to Enhanced Ccl 17 and Ccl 22 Production in Dendritic Cells: Implications for Atopic Dermatitis. Sho Miake, et al. Int J Mol Sci. 2019 Aug;20(16):4053. PMC6719908, F5
Pathway figure: IL-4 augments IL-31/IL-31 RA interaction leading to enhanced Ccl 17 and Ccl 22 production in BMDCs
